Curated chemical-gene interactions, Comparative Toxicogenomics Database
Organism: organism not stated

The compound results in decreased activity of protein:
- CYP2C8 (PMID 18769365)

The compound results in decreased expression of:
- IL2 (PMID 10878284)

Interactions in context:
- the compound inhibits the reaction [Calcium inhibits the reaction [Miconazole results in increased activity of ADCY9 protein]] (PMID 30607468)
- the compound results in decreased activity of [PPP3CA protein binds to PPP3R1 protein] (PMID 19880376)

Effects on cell and tissue processes:
- the compound promotes the reaction [CD4 protein results in increased apoptotic DNA fragmentation], in Thymocytes (PMID 7495746)
- the compound promotes the reaction [CD8A protein results in increased apoptotic DNA fragmentation], in Thymocytes (PMID 7495746)
- the compound promotes the reaction [[ITGAL protein binds to ITGB2 protein] which results in increased apoptotic DNA fragmentation], in Thymocytes (PMID 7495746)
- the compound inhibits the reaction [Oxygen deficiency results in increased apoptotic process] (PMID 17190738)
- the compound results in decreased apoptotic process (PMID 7531458)
- the compound inhibits the reaction [CD4 protein inhibits the reaction [Glucocorticoids results in increased cell death]], in Thymocytes (PMID 7495746)
- the compound inhibits the reaction [CD8A protein inhibits the reaction [Glucocorticoids results in increased cell death]], in Thymocytes (PMID 7495746)
- the compound inhibits the reaction [[ITGAL protein binds to ITGB2 protein] inhibits the reaction [Glucocorticoids results in increased cell death]], in Thymocytes (PMID 7495746)
- the compound inhibits the reaction [Sirolimus results in increased cell death], in Endothelial Cells, Stem Cells, Cells, Cultured (PMID 16796720)
- the compound affects cell differentiation, in Dendritic Cells (PMID 16033622)
- the compound inhibits the reaction [[IL2 protein co-treated with IL15 protein] results in increased cell population proliferation], in Killer Cells, Natural, Cells, Cultured (PMID 20736080)
- the compound results in decreased leukocyte mediated cytotoxicity, in T-Lymphocytes, Cytotoxic (PMID 7536706)
- the compound results in decreased MAPK cascade, in T-Lymphocytes (PMID 10878284)

Compound: Tacrolimus (MeSH D016559)
